Kinetic measurements of one enzymatic reaction
Escherichia coli: homoserine kinase (EC 2.7.1.39), thrB (P00547). Source: Substrate specificity and identification of functional groups of homoserine kinase from Escherichia coli (PMID 8973190).
  - forward direction; rate law Michaelis-Menten; recombinant; 30 °C; kcat/Km(L-Aspartate 4-semialdehyde) 7500 ± 300 M^-1 s^-1, kcat 2.1 ± 0.1 s^-1, Km(L-Aspartate 4-semialdehyde) 0.00028 ± 2e-05 M, concentration(ATP) 0.002 M

Reaction: ATP + L-Aspartate 4-semialdehyde <-> ADP + 4-Phospho-L-aspartate (SABIO-RK)